BMP2 (bone morphogenetic protein 2)
Signalling relations curated in SPIKE. Organism: Homo sapiens.

Member of: BMPs (family)
Interacts with: NOG [PMID 19804412]; BMPR1A (Y2H) [PMID 17145710, 19804412]